Strm (MGI:MGI:1343201)
Organism: Mus musculus
Type: Gene Ontology causal activity model

Annotated activities:
- Strm acts causally upstream of or within negative regulation of DNA-templated transcription [PMID 10329696]
- Strm has protein binding; input Trp53 [PMID 10329696]
- Strm has transcription corepressor activity [PMID 10329696]
Other statements:
- Strm (located in nucleus) [PMID 10329696]